Automatic matches of the figure's words to Homo sapiens gene names (unchecked): LIN28B, DGCR8, LIN28A, DROSHA, AN

Caption: (a) Model for Lin28-mediated control of let-7 biogenesis. (left) In the absence of Lin28 family members, let-7 miRNAs are processed through the canonical miRNA biogenesis pathway. Transcribed by RNA polymerase II, pri-let-7 is cleaved by the microprocessor complex of DGCR8 and Drosha, yielding pre-let-7, which is exported to the cytoplasm. Pre-let-7 is then cleaved by Dicer, resulting in a mature let-7 duplex, which is asymmetrically loaded into one of several Argonaute proteins within the RNA-induced Silencing Complex (RISC). RISC-mediated repression of target mRNAs can occur through translational inhibition and deadenylation, or, if the miRNA shares perfect sequence complementarity with its target, mRNA cleavage. (right) Expression of Lin28A in the cytoplasm blocks let-7 processing by Dicer through direct RNA-protein interactions with the terminal loop of pre-let-7 and recruits the terminal uridyl transferase (TUTase) Zcchc11/TUT4 to catalyze the addition of 3′ oligouridine tail, marking pre-let-7 for degradation by unknown nucleases. Lin28B is primarily expressed in the nucleolus and binds to pri-let-7, thereby blocking the activity of the microprocessor complex through an unknown TUTase-independent mechanism. (b) Domains of Lin28A and Lin28B proteins. Lin28A and Lin28B share significant protein sequence identity and are composed of several common domains including a Cold Shock Domain (CSD, blue) and CCHC zinc fingers (green). Lin28B contains both a nuclear localization signal (NLS) and a nucleolar localization signal (NoLS), explaining its nucleolar localization. (c) Molecular basis for Lin28 interaction with pre-let-7. A cartoon representation of Lin28A binding to the terminal loop of a generic pre-let-7 miRNA based on high-resolution crystal structures. The CSD (blue) is inserted into the terminal loop, while the CCHC zinc fingers (green) dimerize around a conserved sequence motif (GGAG) proximal to the Dicer cleavage site. Binding of the zinc fingers partially unwinds the RNA duplex of pre-let-7, perhaps explaining the resistance of Lin28-bound pre-let-7 to Dicer cleavage. Figure reproduced from [].
Paper: How does Lin28 let-7 control development and disease?. James E. Thornton, et al. Trends Cell Biol. ;22(9):474-482. PMC3432650, F1
Pathway figure: How does Lin28 let-7 control development and disease?
